Type: synthetic organic, approved drug

Targets:
BCL2 apoptosis regulator [BCL2] (antagonist; pIC50 9.5; human; PMID 38695063)
BCL2 apoptosis regulator [BCL2] (antagonist; pIC50 10.7; human; PMID 38695063)

Ligand: sonrotoclax